Organism: Arabidopsis thaliana
Source: PlantGSEA

Genes (41):
- ACO1 (aconitase 1)
- ACO2
- ACO3 (aconitase 3)
- AT2G20420 (ATP citrate lyase (ACL) family protein)
- AT5G08300 (Succinyl-CoA ligase, alpha subunit)
- AT5G23250 (Succinyl-CoA ligase, alpha subunit)
- ATCS (Citrate synthase family protein)
- c-NAD-MDH1 (Lactate/malate dehydrogenase family protein)
- c-NAD-MDH2 (Lactate/malate dehydrogenase family protein)
- c-NAD-MDH3 (Lactate/malate dehydrogenase family protein)
- CSY1 (citrate synthase 1)
- CSY2 (citrate synthase 2)
- CSY3 (citrate synthase 3)
- CSY5 (citrate synthase 5)
- FUM1 (fumarase 1)
- FUM2 (FUMARASE 2)
- IDH-III (isocitrate dehydrogenase III)
- IDH-V (isocitrate dehydrogenase V)
- IDH-VI (isocitrate dehydrogenase VI)
- IDH1 (isocitrate dehydrogenase 1)
- IDH2 (isocitrate dehydrogenase subunit 2)
- LTA3 (Dihydrolipoamide acetyltransferase, long form protein)
- MDH (malate dehydrogenase)
- mMDH1 (Lactate/malate dehydrogenase family protein)
- mMDH2 (Lactate/malate dehydrogenase family protein)
- NAD-ME1 (NAD-dependent malic enzyme 1)
- NAD-ME2 (NAD-dependent malic enzyme 2)
- PDH-E1 ALPHA (pyruvate dehydrogenase E1 alpha)
- PMDH1 (peroxisomal NAD-malate dehydrogenase 1)
- PMDH2 (peroxisomal NAD-malate dehydrogenase 2)
- SDH1-1 (succinate dehydrogenase 1-1)
- SDH1-2 (succinate dehydrogenase 1-2)
- SDH2-1 (succinate dehydrogenase 2-1)
- SDH2-2 (succinate dehydrogenase 2-2)
- SDH2-3 (succinate dehydrogenase 2-3)
- SDH3-2 (succinate dehydrogenase 3-2)
- SDH4 (succinate dehydrogenase subunit 4)
- SDH5 (succinate dehydrogenase 5)
- SDH6 (succinate dehydrogenase subunit)
- SDH7 (succinate dehydrogenase subunit)
- SDH8 (succinate dehydrogenase subunit)

Set: TCA_CYCLE_VARIATION_V_
TCA cycle variation V (plant)
Collection: other
